Curated chemical-gene interactions, Comparative Toxicogenomics Database
Organism: Cricetinae

The compound analog results in decreased activity of protein:
- SRD5A2 (PMID 18644453)

Compound: Pregnadienes (MeSH D011245)
